Organism: Mus musculus
EC: 3.1.3.-, 3.1.3.106, 3.1.3.4, 3.6.1.75
Specific function: Magnesium-independent phospholipid phosphatase of the plasma membrane that catalyzes the dephosphorylation of a variety of glycerolipid and sphingolipid phosphate esters including phosphatidate/PA, lysophosphatidate/LPA, diacylglycerol pyrophosphate/DGPP, sphingosine 1-phosphate/S1P and ceramide 1-phosphate/C1P (PubMed:8702556, PubMed:10359651, PubMed:10818444, PubMed:10620492, PubMed:15461590, PubMed:19215222). Also acts on N-oleoyl ethanolamine phosphate/N-(9Z-octadecenoyl)-ethanolamine phosphate, a potential physiological compound (By similarity). Through its extracellular phosphatase activity allows both the hydrolysis and the cellular uptake of these bioactive lipid mediators from the milieu, regulating signal transduction in different cellular processes (PubMed:17379599). It is for instance essential for the extracellular hydrolysis of S1P and subsequent conversion into intracellular S1P (PubMed:17379599). Involved in the regulation of inflammation, platelets activation, cell proliferation and migration among other processes (PubMed:15461590, PubMed:17057224). May also have an intracellular activity to regulate phospholipid-mediated signaling pathways (PubMed:17057224).
Domains: PAP2 (PF01569)

Pathways
Choline metabolism in cancer (map05231); Ether lipid metabolism (map00565); Fat digestion and absorption (map04975); Fc gamma R-mediated phagocytosis (map04666); Glycerolipid metabolism (map00561); Glycerophospholipid metabolism (map00564); Phospholipase D signaling pathway (map04072); phospholipid metabolism; sphingolipid metabolism

Associated metabolites
Diacylglycerol

Gene Ontology
Biological process: phospholipid metabolic process; ceramide metabolic process; signal transduction; phospholipid dephosphorylation; diacylglycerol biosynthetic process; sphingosine metabolic process
Cellular component: plasma membrane; membrane; integral to plasma membrane; apical plasma membrane; caveola
Molecular function: lipid phosphatase activity; phosphatidate phosphatase activity; sphingosine-1-phosphate phosphatase activity; ceramide-1-phosphate phosphatase activity; diacylglycerol diphosphate phosphatase activity

References
PMID 15489334, PMID 14725715, PMID 16141072, PMID 7556647, PMID 8702556, PMID 10359651

Protein: Phospholipid phosphatase 1 (gene PLPP1, UniProt Q61469, HMDBP12103); also called 35 kDa PAP, Hydrogen peroxide-inducible protein 53, Lipid phosphate phosphohydrolase 1, PAP2-alpha, Phosphatidate phosphohydrolase type 2a, Phosphatidic acid phosphatase 2a, mPAP, Hic53, PAP-2a, PAP2a